Relations of Homo sapiens VIL1 in PhosphoSitePlus, through Pathway Commons

VIL1 has its phosphorylation controlled by SRC [PMID 12269817, 15342783, 16921170].